Kinetic measurements of one enzymatic reaction
Bacillus subtilis: Acting on phosphorus or arsenic in donors, with disulfide as acceptor (EC 1.20.4), arsC (P45947). Source: Interplay between ion binding and catalysis in the thioredoxin-coupled arsenate reductase family (PMID 16797027).
  - forward direction; rate law Michaelis-Menten; recombinant; pH 8; kcat/Km(Arsenate) 3.3e+04 ± 3500 M^-1 s^-1, Km(Arsenate) 4.7e-05 ± 4e-06 M, kcat 1.583 ± 0.03333 s^-1
  - forward direction; rate law Michaelis-Menten; recombinant; pH 8; Km(Arsenate) 5.4e-05 ± 7e-06 M, kcat/Km(Arsenate) 3e+04 ± 4800 M^-1 s^-1, kcat 1.6 ± 0.05 s^-1
  - forward direction; rate law Michaelis-Menten; recombinant; pH 8; kcat 2 ± 0.05 s^-1, Km(Arsenate) 6.4e-05 ± 6e-06 M, kcat/Km(Arsenate) 3.1e+04 ± 3700 M^-1 s^-1
  - forward direction; rate law Michaelis-Menten; recombinant; pH 8; kcat/Km(Arsenate) 2.3e+04 ± 2800 M^-1 s^-1, Km(Arsenate) 5.8e-05 ± 5e-06 M, kcat 1.333 ± 0.05 s^-1
  - forward direction; activated by K+
Staphylococcus aureus: Acting on phosphorus or arsenic in donors, with disulfide as acceptor (EC 1.20.4), arsC (P0A006). Source: Kinetics and active site dynamics of Staphylococcus aureus arsenate reductase (PMID 11862551).
  - forward direction
  - forward direction; rate law Mixed product inhibition; recombinant; pH 8, 37 °C; Ki(Arsenite) 0.000563 M, Km(Arsenate) 6.8e-05 M, concentration(Reduced thioredoxin) 1e-05 M, Ki(Arsenite) 0.000434 M, concentration(Arsenate) 0 to 0.0008 M, kcat 3.583 s^-1, concentration(unknown compound) 1e-07 M, concentration(Arsenite) 0 to 0.001 M
  - forward direction; rate law Michaelis-Menten; recombinant; pH 8, 37 °C; concentration(unknown compound) 1e-07 M, concentration(Arsenate) 0 to 0.0004 M, kcat/Km(Arsenate) 5.2e+04 M^-1 s^-1, concentration(Reduced thioredoxin) 1e-05 M, Km(Arsenate) 6.8e-05 M, kcat 3.583 s^-1
  - forward direction; inhibited by Tellurite
  - forward direction; inhibited by Antimonite
Staphylococcus aureus: Acting on phosphorus or arsenic in donors, with disulfide as acceptor (EC 1.20.4), arsC (P0A006). Source: Interplay between ion binding and catalysis in the thioredoxin-coupled arsenate reductase family (PMID 16797027).
  - forward direction; rate law Michaelis-Menten; recombinant; pH 8; Km(Arsenate) 8.1e-05 ± 1.4e-05 M, kcat/Km(Arsenate) 4.5e+04 ± 1.8e+04 M^-1 s^-1, kcat 3.65 ± 0.2 s^-1
  - forward direction; rate law Michaelis-Menten; recombinant; pH 8; Km(Arsenate) 9e-06 ± 1e-06 M, kcat/Km(Arsenate) 1e+05 ± 1.5e+04 M^-1 s^-1, kcat 0.9 ± 0.03333 s^-1
  - forward direction; rate law Michaelis-Menten; recombinant; pH 8; kcat/Km(Arsenate) 4.7e+04 ± 5300 M^-1 s^-1, Km(Arsenate) 6.1e-05 ± 4e-06 M, kcat 2.867 ± 0.1333 s^-1
  - forward direction; rate law Michaelis-Menten; recombinant; pH 8; kcat/Km(Arsenate) 2.7e+04 ± 6400 M^-1 s^-1, Km(Arsenate) 2.2e-05 ± 4e-06 M, kcat 0.5833 ± 0.03333 s^-1
  - forward direction
  - forward direction; activated by K+
Staphylococcus aureus: arsenate reductase (glutaredoxin) (EC 1.20.4.1), arsC (P0A006). Source: All intermediates of the arsenate reductase mechanism, including an intramolecular dynamic disulfide cascade (PMID 12072565).
  - forward direction
  values for mutant D105A, pH 8.0, 37.0 °C: Km(Arsenate) 0.0038 M, kcat(Arsenate) 0.975 s^-1
Staphylococcus aureus: arsenate reductase (thioredoxin) (EC 1.20.4.4), arsC (P0A006). Source: The essential catalytic redox couple in arsenate reductase from Staphylococcus aureus (PMID 10606519).
  - forward direction; rate law Michaelis-Menten; recombinant; pH 7.5, 37 °C; concentration(Reduced thioredoxin) 4.2e-07 M, concentration(Arsenate) 0 to 2e-06 M, Km(Arsenate) 6.6e-08 M, kcat 0.075 s^-1, concentration(unknown compound) 3e-08 M
  - forward direction; rate law Michaelis-Menten; recombinant; pH 7.5, 37 °C; concentration(Arsenate) 0.01 M, kcat/Km(Arsenate) 1.17e+06 M^-1 s^-1, kcat 0.165 s^-1, concentration(unknown compound) 3e-08 M, concentration(Reduced thioredoxin) 4.2e-07 M
  - forward direction

Reaction: Reduced thioredoxin + Arsenate <-> H2O + Oxidized thioredoxin + Arsenite (SABIO-RK)
KEGG Reaction: R10927
MetaNetX Reaction: MNXR153053
MetaCyc Reaction: RXN-10737